Organism: Homo sapiens
Type: enzyme
EC: 2.4.1.17
Location: Endoplasmic reticulum membrane; Microsome membrane; Single-pass membrane protein (Potential); Single-pass membrane protein (Potential)
General function: Involved in transferase activity, transferring hexosyl groups
Specific function: UDPGT is of major importance in the conjugation and subsequent elimination of potentially toxic xenobiotics and endogenous compounds.
Domains: UDPGT (PF00201)

## Reactions
Uridine diphosphate glucuronic acid + acceptor = Uridine 5'-diphosphate + acceptor beta-D-glucuronoside (experimental data)
reaction R01383 (experimental data)
reaction R02358 (experimental data)
reaction R02389 (experimental data)
reaction R02478 (experimental data)
reaction R02502 (experimental data)
all-trans-Retinoic acid + Uridine diphosphate glucuronic acid = Retinoyl b-glucuronide + Uridine 5'-diphosphate (experimental data; R02902)
Estradiol + Uridine diphosphate glucuronic acid = 17-beta-Estradiol-3-glucuronide + Uridine 5'-diphosphate (experimental data; R03091)
reaction R04352 (experimental data)
reaction R04353 (experimental data)
2-Methoxyestradiol + Uridine diphosphate glucuronic acid = 2-Methoxy-estradiol-17b 3-glucuronide + Uridine 5'-diphosphate (experimental data; R04354)
reaction R04683 (experimental data)
reaction R07106 (experimental data)
reaction R08259 (experimental data)
reaction R08261 (experimental data)
reaction R08262 (experimental data)
reaction R08263 (experimental data)
reaction R08615 (experimental data)
4-(Methylnitrosamino)-1-(3-pyridyl)-1-butanol + Uridine diphosphate glucuronic acid = 4-(Methylnitrosamino)-1-(3-pyridyl)-1-butanol glucuronide + Uridine 5'-diphosphate (experimental data; R09426)
reaction R09427 (experimental data)
Uridine diphosphate glucuronic acid + Acceptor = Uridine 5'-diphosphate + Acceptor beta-D-glucuronoside (experimental data; R09428)

## Pathways
Ascorbate and aldarate metabolism (map00053); Chemical carcinogenesis - DNA adducts (map05204); Drug metabolism - cytochrome P450 (map00982); Drug metabolism - other enzymes (map00983); Metabolism of xenobiotics by cytochrome P450 (map00980); Pentose and glucuronate interconversions (map00040); Porphyrin and chlorophyll metabolism (map00860); Retinol metabolism (map00830); Starch and sucrose metabolism (map00500); Steroid hormone biosynthesis (map00140)

## Associated metabolites
Nicotine glucuronide (PMID 17576790); Androsterone glucuronide; Testosterone glucuronide; 5-alpha-Dihydrotestosterone glucuronide; 4-Hydroxyandrostenedione glucuronide; 3,17-Androstanediol glucuronide; Dehydroisoandrosterone 3-glucuronide; 6-Dehydrotestosterone glucuronide; 11-Oxo-androsterone glucuronide; 3-alpha-Androstanediol glucuronide; Retinyl beta-glucuronide (PMID 8600986); Dehydroepiandrosterone 3-glucuronide; Estradiol-17alpha 3-D-glucuronoside; 11-beta-Hydroxyandrosterone-3-glucuronide; 15-Hydroxynorandrostene-3,17-dione glucuronide; 17-Hydroxyandrostane-3-glucuronide; 3-alpha-hydroxy-5-alpha-androstane-17-one 3-D-glucuronide; Uridine diphosphate glucuronic acid; Uridine 5'-diphosphate; Estrone; Estrone glucuronide; Bilirubin; Bilirubin diglucuronide; Androsterone; Testosterone; all-trans-Retinoic acid; Retinoyl b-glucuronide; Estradiol; 17-beta-Estradiol-3-glucuronide; Etiocholanolone; Etiocholanolone glucuronide; 2-Methoxyestrone; 2-Methoxyestrone 3-glucuronide; 2-Methoxyestradiol; 2-Methoxy-estradiol-17b 3-glucuronide; Estriol; Estriol-16-Glucuronide; 2,2,2-Trichloroethanol; Trichloroethanol glucuronide; SN-38; SN38 glucuronide; Codeine; Codeine-6-glucuronide; Morphine; Morphine-3-glucuronide; Morphine-6-glucuronide; Water; D-Glucuronic acid; 4-(Methylnitrosamino)-1-(3-pyridyl)-1-butanol; 4-(Methylnitrosamino)-1-(3-pyridyl)-1-butanol glucuronide; NNAL-N-glucuronide

## Gene Ontology
Biological process: lipid metabolic process
Cellular component: integral to membrane; endoplasmic reticulum membrane
Function: catalytic activity; transferase activity, transferring hexosyl groups; transferase activity, transferring glycosyl groups; transferase activity
Molecular function: glucuronosyltransferase activity
Process: metabolic process

## References
PMID 19159218, PMID 14702039, PMID 15489334, PMID 16335952, PMID 8333863

Protein: UDP-glucuronosyltransferase 2B10 (gene UGT2B10, UniProt P36537, HMDBP00479, locus 4q13.2); also called UDPGT 2B10